Organism: Homo sapiens

Complexes listed under this subunit:
- MBD1-MCAF complex: [this subunit], MBD1 [CORUM, Compleat; PMID 12665582]

Subunit: ATF7IP